RNF135
Type: protein
Organism: Homo sapiens
Identifier: Q8IUD6
Protein name: E3 ubiquitin-protein ligase RNF135

Curated causal relations that act on it:
- Ub:E2 (complex: E2 conjugating enzyme, Ubiquitin) up-regulates the activity of RNF135 by ubiquitination.
  Evidence (PMID 34199813; Homo sapiens): The ubiquitination process is mediated sequentially by three classes of enzymes consisting of a Ub-activating enzyme E1, a Ub-conjugating enzyme E2, and a Ub ligase E3. Ub is first activated by E1 in an adenosine 5′-triphosphate (ATP)-dependent manner t